Zinc transporter 7 (gene SLC30A7, UniProt Q8NEW0, HMDBP12041, locus 1p21.2); also called ZnT-7, Solute carrier family 30 member 7, Znt-like transporter 2

Organism: Homo sapiens
Specific function: Seems to facilitate zinc transport from the cytoplasm into the Golgi apparatus. Partly regulates cellular zinc homeostasis. Required with ZNT5 for the activation of zinc-requiring enzymes, alkaline phosphatases (ALPs). Transports zinc into the lumens of the Golgi apparatus and the vesicular compartments where ALPs locate, thus, converting apoALPs to holoALPs. Required with ZNT5 and ZNT6 for the activation of TNAP (By similarity).

Gene Ontology:
Biological process: sequestering of zinc ion; zinc ion transport; transmembrane transport
Cellular component: vesicle; integral to membrane; perinuclear region of cytoplasm; cytoplasmic membrane-bounded vesicle; Golgi membrane
Molecular function: cation transmembrane transporter activity